RHEA:63528: [thioredoxin]-dithiol + H2O2 = [thioredoxin]-disulfide + 2 H2O

Participants:
- [thioredoxin]-dithiol: GENERIC:10698; reactive part L-cysteine residue (CHEBI:29950, position n); reactive part L-cysteine residue (CHEBI:29950, position n+3)
- H2O2 [hydrogen peroxide]: CHEBI:16240; formula H2O2, charge 0; SMILES OO
- [thioredoxin]-disulfide: GENERIC:10700; reactive part L-cystine residue (CHEBI:50058, position n/n+3)
- 2 x H2O [water]: CHEBI:15377; formula H2O, charge 0; SMILES O
Reaction SMILES (left to right): *N[C@@H](CS)C(*)=O.*N[C@@H](CS)C(*)=O.[H]OO[H]>>*N[C@@H](CSSC[C@H](N*)C(*)=O)C(*)=O.[H]O[H].[H]O[H]
Status: approved, chemically balanced.
Gene Ontology function: GO:0008379 thioredoxin peroxidase activity
Cross-references: MetaCyc RXN0-267
Specific form of: a hydroperoxide + [thioredoxin]-dithiol = an alcohol + [thioredoxin]-disulfide + H2O (RHEA:62620)

Enzymes curated in Swiss-Prot (9 proteins, 9 organisms):
- Chlamydomonas reinhardtii (Chlamydomonas smithii): GPX5, Glutathione peroxidase-like peroxiredoxin GPX5 (O22448; physiological direction left-to-right; experimental; PMID:19690965)
- Drosophila melanogaster (Fruit fly): Gtpx, Glutathione peroxidase-like thioredoxin peroxidase (Q9VZQ8; physiological direction left-to-right; experimental; PMID:17098255)
- Plasmodium falciparum (isolate 3D7): TPx(Gl), Glutathione peroxidase-like thioredoxin peroxidase (Q8I5T2; physiological direction left-to-right; experimental; PMID:11087748)
- Canis lupus familiaris (Dog) (Canis familiaris): GPX5, Epididymis-specific glutathione peroxidase-like protein (O46607; physiological direction left-to-right; by similarity)
- Homo sapiens (Human): GPX5, Epididymis-specific glutathione peroxidase-like protein (O75715; physiological direction left-to-right; by similarity)
- Macaca fascicularis (Crab-eating macaque) (Cynomolgus monkey): GPX5, Epididymis-specific glutathione peroxidase-like protein (P28714; physiological direction left-to-right; by similarity)
- Mus musculus (Mouse): Gpx5, Epididymis-specific glutathione peroxidase-like protein (P21765; physiological direction left-to-right; by similarity)
- Rattus norvegicus (Rat): Gpx5, Epididymis-specific glutathione peroxidase-like protein (P30710; physiological direction left-to-right; by similarity)
- Sus scrofa (Pig): GPX5, Epididymis-specific glutathione peroxidase-like protein (O18994; physiological direction left-to-right; by similarity)

Literature: PMID:11087748, PMID:20356456
